PMID:35975420 BNIP2 Hsap
Organism: Rattus norvegicus, Homo sapiens
Type: Gene Ontology causal activity model
Gene products: BNIP2, Bnip2

Activities:
1. activity of BNIP2 [PMID 35975420]
   part of: positive regulation of cardiac muscle cell differentiation [PMID 35975420]

2. activity of BNIP2 [PMID 35975420]
   part of: positive regulation of hippo signaling [PMID 35975420]

3. activity of Bnip2 [PMID 35975420]
   part of: positive regulation of cardiac muscle cell differentiation [PMID 35975420]

4. activity of Bnip2 [PMID 35975420]
   part of: positive regulation of hippo signaling [PMID 35975420]

5. protein-macromolecule adaptor activity, enabled by BNIP2 [PMID 35975420]

6. protein kinase binding, enabled by BNIP2 [PMID 35975420]

7. protein kinase binding, enabled by Bnip2 [PMID 35975420]